Olfr2 (MGI:MGI:97432)
GO-CAM causal activity model. Organism: Mus musculus.

Annotated activities:
- Or6a2 acts causally upstream of or within sensory perception of smell [PMID 14611657]
- Or6a2 acts causally upstream of or within G protein-coupled receptor signaling pathway [PMID 14611657]
- Or6a2 has olfactory receptor activity [PMID 14611657]
Other statements:
- Or6a2 (located in membrane) [PMID 14611657]